MNXR187662: reaction in the MetaNetX namespace

Reaction: alpha-D-mannopyranose [side 1] + H(+) [side 2] + N(pros)-phospho-L-histidine residue [side 2] = alpha-D-mannose 6-phosphate [side 2] + Protein-Histidines [side 2]
Mass and charge balanced. Transport between compartments.

The same reaction in each source database:
- ModelSEED rxn47830: alpha-D-Mannose [outside] + PTSH-PHOSPHORYLATED [inside] = D-mannose-6-phosphate [inside] + Protein-Histidines [inside]
